Pathway: (R)-pantothenate biosynthesis
Organism: Synechocystis sp. (strain ATCC 27184 / PCC 6803 / Kazusa)

Class: Cofactor biosynthesis

Sub-pathway: (R)-pantoate from 3-methyl-2-oxobutanoate
Step 1 of 2: 3-methyl-2-oxobutanoate hydroxymethyltransferase, gene panB (slr0526), UniProt P52997, EC 2.1.2.11
  (6R)-5,10-methylene-5,6,7,8-tetrahydrofolate + 3-methyl-2-oxobutanoate + H2O = 2-dehydropantoate + (6S)-5,6,7,8-tetrahydrofolate [RHEA:11824]
  Cofactors: Mg(2+)
  Location: Cytoplasm
  Evidence for the pathway: by sequence model

Sub-pathway: beta-alanine from L-aspartate
Step 1 of 1: Aspartate 1-decarboxylase, gene panD (sll0892), UniProt Q55382, EC 4.1.1.11
  L-aspartate + H(+) = beta-alanine + CO2 [RHEA:19497]
  Cofactors: pyruvate
  Location: Cytoplasm
  Function: Catalyzes the pyruvoyl-dependent decarboxylation of aspartate to produce beta-alanine.
  Evidence for the pathway: by sequence model

Sub-pathway: (R)-pantothenate from (R)-pantoate and beta-alanine
Step 1 of 1: Bifunctional pantoate ligase/cytidylate kinase, gene panC/cmk (sll1249), UniProt Q55074, EC 6.3.2.1, 2.7.4.25
  (R)-pantoate + beta-alanine + ATP = (R)-pantothenate + AMP + diphosphate + H(+) [RHEA:10912]
  CMP + ATP = CDP + ADP [RHEA:11600]
  dCMP + ATP = dCDP + ADP [RHEA:25094]
  Location: Cytoplasm
  Function: Catalyzes the condensation of pantoate with beta-alanine in an ATP-dependent reaction via a pantoyl-adenylate intermediate.
  Function: Catalyzes the transfer of a phosphate group from ATP to either CMP or dCMP to form CDP or dCDP and ADP, respectively.
  Evidence for the pathway: by sequence model
